A compound

[Properties]
  Formula: C7H6O3
  Exact mass: 138.0317
  Mol weight: 138.12

This compound is Sesamol.
KEGG compound C10832

[Cross-references]
  CAS: 533-31-3
  PubChem: 13015
  ChEBI: 9126
  KNApSAcK: C00002673
  PDB-CCD: BZX[PDBj]
  J-GLOBAL: J1.589J
